Type: protein
Organism: Homo sapiens

Targets:
[this protein] up-regulates the activity of H3-3A by binding; target modified by methylation:Lys10. PMID 19111658
[this protein] up-regulates the activity of H3-4 by binding; target modified by methylation:Lys10. PMID 19111658
[this protein] up-regulates the activity of H3C1 by binding; target modified by methylation:Lys10. PMID 19111658
[this protein] up-regulates the activity of Histone H3 (protein family) by binding. PMID 19111658
[this protein] is a component of ChAHP (complex). PMID 29795351

Regulator: CBX1
Identifier: P83916
Protein name: Chromobox protein homolog 1